Quercetin’s anti-fibrotic effects through the FSTL1/NFKB pathway
Quercetin ameliorates epithelial-mesenchymal transition and inflammation by targeting FSTL1 and modulating the NF-κB pathway in pulmonary fibrosis. Yuejiao Lan, et al. Front Pharmacol. 2025;16(NA). PMC12343526, F0

Schematic representation of Quercetin’s anti-fibrotic effects through the FSTL1/NF-κB pathway. BLM/TGF-β1 induces epithelial-mesenchymal transition (EMT), inflammation, and pulmonary fibrosis by activating the FSTL1/NF-κB signaling pathway. Quercetin inhibits the FSTL1/NF-κB pathway, thereby alleviating EMT, inflammation, and suppressing pulmonary fibrosis. FSTL1 knockout abolishes the anti-fibrotic and anti-inflammatory effects of Quercetin

Candidate Homo sapiens genes, from OCR of the figure and alias matching: FSTL1, BLM, CDH2, CDH1
Candidate Mus musculus genes, from OCR of the figure and alias matching: Fstl1, Blm, Cdh2, Cdh1, Il1
